# The Phage Infection Protein (PIP) Family (TC 9.B.74)

Transporter Classification Database family. Class 9: Incompletely Characterized Transport Systems; subclass 9.B: Putative transport proteins.

The PIP family includes large proteins with 1 N-terminal hydrophobic TMS, a hydrophilic domain of variable length, and 5 C-terminal putative TMSs. The functionally characterized protein from Lactococcus lactis is of 901 aas (Geller et al., 1993). Homologues obtained with one PSI-BLAST iteration include members of the MmpL family of the RND superfamily (e.g., a Bacillus protein, gi#89208076; 1038 aas). With poorer scores, a protein annotated as an ABC-2-like sequence (gi#89200681; 392 aas with 1 TMS followed by a 150 residue hydrophilic domain followed by a C-terminal 5 putative TMSs) was retrieved. Another protein annotated as ABC-2 was smaller with 6 putative TMSs in a 2 + 3 + 1 arrangement (gi#57234453; 241 aas).

The 5 TMS unit at the C-termini of all of these proteins comes up as ABC2-membrane, CO60842 and TagG in the conserved domain database (CDD). It also shows a partial Maf nucleotide-binding protein domain implicated in septum formation. The full-length 901 aa phage infection protein of Lactococcus lactis (P49022) is equivalent to COG1511. Its requirement for phage infection is described by Geller et al. (1993).